Organism: Drosophila melanogaster
Source: DroID transcription factor to gene interactions

Targets from REDfly-18-JAN-11 (1):
- msn (misshapen)

Transcription factor: Jra (Jun-related antigen)
